An enzyme

Reaction
- 1-(sn-glycero-3-phospho)-1D-myo-inositol + H2O = glycerol + 1D-myo-inositol 1-phosphate

Reactions in KEGG
- D-myo-Inositol 1,2-cyclic phosphate + H2O <=> Inositol 1-phosphate (R03333)
- sn-Glycero-3-phospho-1-inositol + H2O <=> Glycerol + Inositol 1-phosphate (R03331)

Substrates
- 1-(sn-glycero-3-phospho)-1D-myo-inositol; H2O

Products
- glycerol; 1D-myo-inositol 1-phosphate

Name of this enzyme: glycerophosphoinositol inositolphosphodiesterase
EC 3.1.4.43
Class: Hydrolases > Acting on ester bonds > Phosphoric-diester hydrolases
Systematic name: 1-(sn-glycero-3-phospho)-1D-myo-inositol inositolphosphohydrolase
Also called: 1,2-cyclic-inositol-phosphate phosphodiesterase; D-myo-inositol 1:2-cyclic phosphate 2-phosphohydrolase; D-inositol 1,2-cyclic phosphate 2-phosphohydrolase; D-myo-inositol 1,2-cyclic phosphate 2-phosphohydrolase; 1-D-myo-inositol-1,2-cyclic-phosphate 2-inositolphosphohydrolase; inositol-1,2-cyclic-phosphate 2-inositolphosphohydrolase

Comment
- This enzyme also hydrolyses Ins(cyclic1,2)P to Ins-1-P

Orthologs
- glycerophosphoinositol inositolphosphodiesterase (GDPD2, K01124): human GDPD2

History
- EC 3.1.4.43 created 1984, (EC 3.1.4.36 created 1976, incorporated 2002), modified 2002

References
- Dawson RM and Hemington N. A phosphodiesterase in rat kidney cortex that hydrolyses glycerylphosphorylinositol. Biochem J 162:241-5 (1977) PMID:192216
- Dawson RM and Clarke N. D-myoinositol 1:2-cyclic phosphate 2-phosphohydrolase. Biochem J 127:113-8 (1972) PMID:4342209
- Dawson RM and Clarke NG. A comparison of D-inositol 1:2-cyclic phosphate 2-phosphohydrolase with other phosphodiesterases of kidney. Biochem J 134:59-67 (1973) PMID:4353088
- Ross TS and Majerus PW. Inositol-1,2-cyclic-phosphate 2-inositolphosphohydrolase. Substrate specificity and regulation of activity by phospholipids, metal ion chelators, and inositol 2-phosphate. J Biol Chem 266:851-6 (1991) PMID:1845995
